Text mining of the figure suggests these Homo sapiens genes: ATM, CA1, FAT2, BLM, BIRC5, MAD2L1, FANCD2, RAD51

Caption: (a,b) ATM pathway in HD-CAV-2 (a) and LV (b) cells at 5 days posttransduction. In red are highlighted the upregulated genes, in green, the downregulated ones, in white genes not modulated in the chip; IPA p-value, HD-CAV-2 1.68×10−8, LV 5.11×10−11. (c) The legend in the panels is valid for (a) and (b). (d) Single gene alterations were evaluated by qPCR 2 h, 5 and 10 days posttransduction. Data are presented as fold change expression of each transcript normalized with respect to the endogenous control and calculated as compared to the mock sample considered as 1. Red dashed lines display the threshold set at ±1.5, as for microarray data. Data are reported as mean of three independent experiments with SD; one-way ANOVA (vectors versus mock), * p<0.05, **p<0.01, ***p<0.001.
Paper: Differentiated Neuroprogenitor Cells Incubated with Human or Canine Adenovirus, or Lentiviral Vectors Have Distinct Transcriptome Profiles. Stefania Piersanti, et al. PLoS One. 2013;8(7):e69808. PMC3724896, F4
Pathway figure: Differentiated Neuroprogenitor Cells Incubated with Human or Canine Adenovirus, or Lentiviral Vectors Have Distinct Transcriptome Profiles
